oxysterol-binding protein-related protein 3/6/7
KEGG ortholog K20463
Symbol: OSBPL3_6_7, ORP3_6_7

Pathways
Lysosome (map04142)

Functional classification
KEGG Orthology (KO) > Brite Hierarchies > Protein families: genetic information processing > Membrane trafficking
Membrane trafficking > Endoplasmic reticulum (ER) - Golgi transport > Others > Oxysterol-binding proteins

Genes in model organisms
Homo sapiens (human): OSBPL6, OSBPL7, OSBPL3
Mus musculus (house mouse): Osbpl7, Osbpl3, Osbpl6
Saccharomyces cerevisiae (budding yeast): OSH3
Rattus norvegicus (rat): Osbpl7, Osbpl6, Osbpl3
Danio rerio (zebrafish): osbpl6, osbpl3a, osbpl7, osbpl3b
Schizosaccharomyces pombe (fission yeast): osh3

References
Suchanek M et al. The mammalian oxysterol-binding protein-related proteins (ORPs) bind 25-hydroxycholesterol in an evolutionarily conserved pocket. Biochem J 405:473-80 (2007) doi:10.1042/BJ20070176
Beh CT and Rine J. A role for yeast oxysterol-binding protein homologs in endocytosis and in the maintenance of intracellular sterol-lipid distribution. J Cell Sci 117:2983-96 (2004) doi:10.1242/jcs.01157
